EC 2.7.4.6: nucleoside-diphosphate kinase (part 1 of 2)

Other names: NDK; nucleoside 5'-diphosphate phosphotransferase; nucleoside diphosphokinase
Class: Transferases (EC 2.-.-.-) > Transferring phosphorus-containing groups (EC 2.7.-.-) > Phosphotransferases with a phosphate group as acceptor (EC 2.7.4.-)
Reaction catalysed:
- a ribonucleoside 5'-diphosphate + ATP = a ribonucleoside 5'-triphosphate + ADP
- a 2'-deoxyribonucleoside 5'-diphosphate + ATP = a 2'-deoxyribonucleoside 5'-triphosphate + ADP
Rhea reactions: a ribonucleoside 5'-diphosphate + ATP = a ribonucleoside 5'-triphosphate + ADP (RHEA:18113); UDP + ATP = UTP + ADP (RHEA:25098); CDP + ATP = CTP + ADP (RHEA:25237); dADP + ATP = dATP + ADP (RHEA:27674); dCDP + ATP = dCTP + ADP (RHEA:27678); dTDP + ATP = dTTP + ADP (RHEA:27682); GDP + ATP = GTP + ADP (RHEA:27686); dGDP + ATP = dGTP + ADP (RHEA:27690); dUDP + ATP = dUTP + ADP (RHEA:28582); IDP + ATP = ITP + ADP (RHEA:30347); dIDP + ATP = dITP + ADP (RHEA:30939); a 2'-deoxyribonucleoside 5'-diphosphate + ATP = a 2'-deoxyribonucleoside 5'-triphosphate + ADP (RHEA:44640)
Comments:
- Many nucleoside diphosphates can act as acceptors.
- Many ribo- and deoxyribonucleoside triphosphates can act as donors.
Cofactors recorded on its proteins: Mg(2+) (757)
Pathways recorded on its proteins:
- Purine metabolism (21)
- Purine metabolism; purine nucleotide biosynthesis (1)

Swiss-Prot proteins (781 in 712 organisms):
- Acanthamoeba polyphaga mimivirus (APMV): NDK (Q5UQL3)
- Acaryochloris marina (strain MBIC 11017): ndk (B0C4I0)
- Acetivibrio thermocellus (strain ATCC 27405 / DSM 1237 / JCM 9322 / NBRC 103400 / NCIMB 10682 / NRRL B-4536 / VPI 7372) (Clostridium thermocellum): ndk (A3DDC2)
- Acidiphilium cryptum (strain JF-5): ndk (A5FY40)
- Acidithiobacillus ferrooxidans (strain ATCC 23270 / DSM 14882 / CIP 104768 / NCIMB 8455) (Ferrobacillus ferrooxidans (strain ATCC 23270)): ndk (B7JC26)
- Acidithiobacillus ferrooxidans (strain ATCC 53993 / BNL-5-31) (Leptospirillum ferrooxidans (ATCC 53993)): ndk (B5EJE9)
- Acidovorax ebreus (strain TPSY) (Diaphorobacter sp. (strain TPSY)): ndk (B9MFX2)
- Acidovorax sp. (strain JS42): ndk (A1W573)
- Acinetobacter baumannii (strain AB0057): ndk (B7I5G3)
- Acinetobacter baumannii (strain AB307-0294): ndk (B7H073)
- Acinetobacter baumannii (strain ACICU): ndk (B2I3E1)
- Acinetobacter baumannii (strain ATCC 17978 / DSM 105126 / CIP 53.77 / LMG 1025 / NCDC KC755 / 5377): ndk (A3M207)
- Acinetobacter baumannii (strain AYE): ndk (B0V4U1)
- Acinetobacter baumannii (strain SDF): ndk (B0VKS3)
- Acinetobacter baylyi (strain ATCC 33305 / BD413 / ADP1): ndk (Q6FEM7)
- Actinobacillus pleuropneumoniae serotype 3 (strain JL03): ndk (B0BTA1)
- Actinobacillus pleuropneumoniae serotype 5b (strain L20): ndk (A3MZ69)
- Actinobacillus pleuropneumoniae serotype 7 (strain AP76): ndk (B3H0J6)
- Actinobacillus succinogenes (strain ATCC 55618 / DSM 22257 / CCUG 43843 / 130Z): ndk (A6VMK7)
- Aeromonas hydrophila subsp. hydrophila (strain ATCC 7966 / DSM 30187 / BCRC 13018 / CCUG 14551 / JCM 1027 / KCTC 2358 / NCIMB 9240 / NCTC 8049): ndk (A0KJ40)
- Aeromonas salmonicida (strain A449): ndk (A4SP05)
- Aeropyrum pernix (strain ATCC 700893 / DSM 11879 / JCM 9820 / NBRC 100138 / K1): ndk (Q9Y9B0)
- Afipia carboxidovorans (strain ATCC 49405 / DSM 1227 / KCTC 32145 / OM5) (Oligotropha carboxidovorans): ndk (B6JGK9)
- Agrobacterium fabrum (strain C58 / ATCC 33970) (Agrobacterium tumefaciens (strain C58)): ndk (Q8UGB6)
- Albidiferax ferrireducens (strain ATCC BAA-621 / DSM 15236 / T118) (Rhodoferax ferrireducens): ndk (Q21W24)
- Alcanivorax borkumensis (strain ATCC 700651 / DSM 11573 / NCIMB 13689 / SK2): ndk (Q0VND6)
- Aliarcobacter butzleri (strain RM4018) (Arcobacter butzleri): ndk (A8ERJ2)
- Aliivibrio fischeri (strain ATCC 700601 / ES114) (Vibrio fischeri): ndk (Q5E776)
- Aliivibrio fischeri (strain MJ11) (Vibrio fischeri): ndk (B5FAW8)
- Aliivibrio salmonicida (strain LFI1238) (Vibrio salmonicida (strain LFI1238)): ndk (B6EGY3)
- Alkalilimnicola ehrlichii (strain ATCC BAA-1101 / DSM 17681 / MLHE-1): ndk (Q0A990)
- Alteromonas mediterranea (strain DSM 17117 / CIP 110805 / LMG 28347 / Deep ecotype): ndk (B4RVH4)
- Anaeromyxobacter dehalogenans (strain 2CP-C): ndk (Q2IIB9)
- Anaeromyxobacter dehalogenans (strain ATCC BAA-258 / DSM 21875 / 2CP-1): ndk (B8JAD8)
- Anaeromyxobacter sp. (strain Fw109-5): ndk (A7HCD8)
- Anaeromyxobacter sp. (strain K): ndk (B4UDP2)
- Anaplasma marginale (strain Florida): ndk (B9KGY6)
- Anaplasma marginale (strain St. Maries): ndk (Q5P9P7)
- Anaplasma phagocytophilum (strain HZ): ndk (Q2GIQ3)
- Aquifex aeolicus (strain VF5): ndk (O67528)
- Arabidopsis thaliana (Mouse-ear cress): NDK1 (P39207), NDPK2 (O64903), NDPK3 (O49203), NDK4 (Q8LAH8), At1g17410 (Q6NLG3)
- Archaeoglobus fulgidus (strain ATCC 49558 / DSM 4304 / JCM 9628 / NBRC 100126 / VC-16): ndk (O29491)
- Aromatoleum aromaticum (strain DSM 19018 / LMG 30748 / EbN1) (Azoarcus sp. (strain EbN1)): ndk (Q5P7A9)
- Aspergillus fumigatus (strain ATCC MYA-4609 / CBS 101355 / FGSC A1100 / Af293) (Neosartorya fumigata): ndk1 (Q7Z8P9)
- Aspergillus nidulans (strain FGSC A4 / ATCC 38163 / CBS 112.46 / NRRL 194 / M139) (Emericella nidulans): swoH (Q8TFN0)
- Azoarcus olearius: ndk (A1K3Y5)
- Azorhizobium caulinodans (strain ATCC 43989 / DSM 5975 / JCM 20966 / LMG 6465 / NBRC 14845 / NCIMB 13405 / ORS 571): ndk (A8HS90)
- Azotobacter vinelandii (strain DJ / ATCC BAA-1303): ndk (C1DE61)
- Bacillus anthracis: ndk (Q81SV8)
- Bacillus cereus (strain ATCC 10987 / NRS 248): ndk (Q73AY0)
- Bacillus cereus (strain ATCC 14579 / DSM 31 / CCUG 7414 / JCM 2152 / NBRC 15305 / NCIMB 9373 / NCTC 2599 / NRRL B-3711): ndk (Q81FQ4)
- Bacillus cereus (strain ZK / E33L): ndk (Q63DL7)
- Bacillus licheniformis (strain ATCC 14580 / DSM 13 / JCM 2505 / CCUG 7422 / NBRC 12200 / NCIMB 9375 / NCTC 10341 / NRRL NRS-1264 / Gibson 46): ndk (Q65I26)
- Bacillus subtilis (strain 168): ndk (P31103)
- Bacillus thuringiensis subsp. konkukian (strain 97-27): ndk (Q6HL40)
- Bartonella bacilliformis (strain ATCC 35685 / KC583 / Herrer 020/F12,63): ndk (A1US76)
- Bartonella henselae (strain ATCC 49882 / DSM 28221 / CCUG 30454 / Houston 1) (Rochalimaea henselae): ndk (Q6G426)
- Bartonella quintana (strain Toulouse) (Rochalimaea quintana): ndk (Q6G043)
- Bartonella tribocorum (strain DSM 28219 / CCUG 45778 / CIP 105476 / IBS 506): ndk (A9IS02)
- Baumannia cicadellinicola subsp. Homalodisca coagulata: ndk (Q1LU78)
- Bdellovibrio bacteriovorus (strain ATCC 15356 / DSM 50701 / NCIMB 9529 / HD100): ndk (Q6MGU4)
- Beijerinckia indica subsp. indica (strain ATCC 9039 / DSM 1715 / NCIMB 8712): ndk (B2II88)
- Bordetella avium (strain 197N): ndk (Q2KY86)
- Bordetella bronchiseptica (strain ATCC BAA-588 / NCTC 13252 / RB50) (Alcaligenes bronchisepticus): ndk (Q7WHM7)
- Bordetella parapertussis (strain 12822 / ATCC BAA-587 / NCTC 13253): ndk (Q7W6P4)
- Bordetella pertussis (strain Tohama I / ATCC BAA-589 / NCTC 13251): ndk (Q7VWK7)
- Bordetella petrii (strain ATCC BAA-461 / DSM 12804 / CCUG 43448 / CIP 107267 / Se-1111R): ndk (A9IK55)
- Borreliella burgdorferi (strain ATCC 35210 / DSM 4680 / CIP 102532 / B31) (Borrelia burgdorferi): ndk (O51419)
- Bos taurus (Bovine): AK1 (P00570), AK4 (Q0VCP1), Ak5 (A4IFD0), CMPK1 (Q2KIW9), NME1 (P52175), NME2 (Q3T0Q4)
- Bradyrhizobium diazoefficiens (strain JCM 10833 / BCRC 13528 / IAM 13628 / NBRC 14792 / USDA 110): ndk (Q89MS3)
- Bradyrhizobium sp. (strain BTAi1 / ATCC BAA-1182): ndk (A5EIC0)
- Bradyrhizobium sp. (strain ORS 278): ndk (A4YTA2)
- Brevibacillus brevis (strain 47 / JCM 6285 / NBRC 100599): ndk (C0ZCD6)
- Brucella abortus (strain 2308): ndk (Q2YN40)
- Brucella abortus (strain S19): ndk (B2S4V2)
- Brucella abortus biovar 1 (strain 9-941): ndk (Q57E46)
- Brucella anthropi (strain ATCC 49188 / DSM 6882 / CCUG 24695 / JCM 21032 / LMG 3331 / NBRC 15819 / NCTC 12168 / Alc 37) (Ochrobactrum anthropi): ndk (A6X253)
- Brucella canis (strain ATCC 23365 / NCTC 10854 / RM-666): ndk (A9MA67)
- Brucella melitensis biotype 1 (strain ATCC 23456 / CCUG 17765 / NCTC 10094 / 16M): ndk (Q8YGA4)
- Brucella melitensis biotype 2 (strain ATCC 23457): ndk (C0RI35)
- Brucella ovis (strain ATCC 25840 / 63/290 / NCTC 10512): ndk (A5VPM8)
- Brucella suis (strain ATCC 23445 / NCTC 10510): ndk (B0CL18)
- Brucella suis biovar 1 (strain 1330): ndk (Q8G1L9)
- Brugia malayi (Filarial nematode worm): NDK (P48817)
- Burkholderia ambifaria (strain ATCC BAA-244 / DSM 16087 / CCUG 44356 / LMG 19182 / AMMD) (Burkholderia cepacia (strain AMMD)): ndk (Q0BEW4)
- Burkholderia ambifaria (strain MC40-6): ndk (B1YR47)
- Burkholderia cenocepacia (strain ATCC BAA-245 / DSM 16553 / LMG 16656 / NCTC 13227 / J2315 / CF5610) (Burkholderia cepacia (strain J2315)): ndk (B4EAX2)
- Burkholderia cenocepacia (strain HI2424): ndk (A0K7T9)
- Burkholderia lata (strain ATCC 17760 / DSM 23089 / LMG 22485 / NCIMB 9086 / R18194 / 383): ndk (Q39FQ6)
- Burkholderia mallei (strain ATCC 23344): ndk (Q62JW1)
- Burkholderia mallei (strain NCTC 10229): ndk (A2S299)
- Burkholderia mallei (strain NCTC 10247): ndk (A3MK78)
- Burkholderia mallei (strain SAVP1): ndk (A1V4K4)
- Burkholderia multivorans (strain ATCC 17616 / 249): ndk (A9AGZ3)
- Burkholderia orbicola (strain AU 1054): ndk (Q1BGX7)
- Burkholderia orbicola (strain MC0-3): ndk (B1JT95)
- Burkholderia pseudomallei (strain 1106a): ndk (A3NVX4)
- Burkholderia pseudomallei (strain 1710b): ndk (Q3JRQ0)
- Burkholderia pseudomallei (strain 668): ndk (A3NA57)
- Burkholderia pseudomallei (strain K96243): ndk (Q63UT6)
- Burkholderia thailandensis (strain ATCC 700388 / DSM 13276 / CCUG 48851 / CIP 106301 / E264): ndk (Q2SWE7)
- Burkholderia vietnamiensis (strain G4 / LMG 22486) (Burkholderia cepacia (strain R1808)): ndk (A4JEP3)
- Caldanaerobacter subterraneus subsp. tengcongensis (strain DSM 15242 / JCM 11007 / NBRC 100824 / MB4) (Thermoanaerobacter tengcongensis): ndk (Q8RBR5)
- Campylobacter concisus (strain 13826): ndk (A7ZC05)
- Campylobacter curvus (strain 525.92): ndk (A7H051)
- Campylobacter fetus subsp. fetus (strain 82-40): ndk (A0RMK4)
- Campylobacter hominis (strain ATCC BAA-381 / DSM 21671 / CCUG 45161 / LMG 19568 / NCTC 13146 / CH001A): ndk (A7I3D2)
- Campylobacter jejuni (strain RM1221): ndk (Q5HWD9)
- Campylobacter jejuni subsp. doylei (strain ATCC BAA-1458 / RM4099 / 269.97): ndk (A7H537)
- Campylobacter jejuni subsp. jejuni serotype O:2 (strain ATCC 700819 / NCTC 11168): ndk (Q9PIG7)
- Campylobacter jejuni subsp. jejuni serotype O:23/36 (strain 81-176): ndk (A1VY51)
- Campylobacter jejuni subsp. jejuni serotype O:6 (strain 81116 / NCTC 11828): ndk (A8FKC1)
- Campylobacter lari (strain RM2100 / D67 / ATCC BAA-1060): ndk (B9KDL1)
- Candida albicans (Yeast): NDK1 (Q9UR66)
- Canis lupus familiaris (Dog) (Canis familiaris): NME1 (Q50KA9), NME2 (Q50KA8)
- Capsicum annuum (Capsicum pepper): Q9M7P6
- Carboxydothermus hydrogenoformans (strain ATCC BAA-161 / DSM 6008 / Z-2901): ndk (Q3AFJ7)
- Caulobacter sp. (strain K31): ndk (B0SWN7)
- Caulobacter vibrioides (strain ATCC 19089 / CIP 103742 / CB 15) (Caulobacter crescentus): ndk (Q9A7M2)
- Caulobacter vibrioides (strain NA1000 / CB15N) (Caulobacter crescentus): ndk (B8GW43)
- Cellvibrio japonicus (strain Ueda107) (Pseudomonas fluorescens subsp. cellulosa): ndk (B3PDL7)
- Cereibacter sphaeroides (strain ATCC 17023 / DSM 158 / JCM 6121 / CCUG 31486 / LMG 2827 / NBRC 12203 / NCIMB 8253 / ATH 2.4.1.) (Rhodobacter sphaeroides): ndk (Q3J2D0)
- Cereibacter sphaeroides (strain ATCC 17025 / ATH 2.4.3) (Rhodobacter sphaeroides): ndk (A4WRL4)
- Cereibacter sphaeroides (strain ATCC 17029 / ATH 2.4.9) (Rhodobacter sphaeroides): ndk (A3PJY2)
- Cereibacter sphaeroides (strain KD131 / KCTC 12085) (Rhodobacter sphaeroides): ndk (B9KSS4)
- Chelativorans sp. (strain BNC1): ndk (Q11GV3)
- Chlamydia abortus (strain DSM 27085 / S26/3) (Chlamydophila abortus): ndk (Q5L6Z2)
- Chlamydia caviae (strain ATCC VR-813 / DSM 19441 / 03DC25 / GPIC) (Chlamydophila caviae): ndk (Q824M4)
- Chlamydia felis (strain Fe/C-56) (Chlamydophila felis): ndk (Q252Y1)
- Chlamydia muridarum (strain MoPn / Nigg): ndk (Q9PJP1)
- Chlamydia pneumoniae (Chlamydophila pneumoniae): ndk (Q9Z7T5)
- Chlamydia trachomatis serovar A (strain ATCC VR-571B / DSM 19440 / HAR-13): ndk (Q3KLJ7)
- Chlamydia trachomatis serovar D (strain ATCC VR-885 / DSM 19411 / UW-3/Cx): ndk (O84508)
- Chlamydia trachomatis serovar L2 (strain ATCC VR-902B / DSM 19102 / 434/Bu): ndk (B0B874)
- Chlamydia trachomatis serovar L2b (strain UCH-1/proctitis): ndk (B0BCD9)
- Chlorobaculum parvum (strain DSM 263 / NCIMB 8327) (Chlorobium vibrioforme subsp. thiosulfatophilum): ndk (B3QR32)
- Chlorobaculum tepidum (strain ATCC 49652 / DSM 12025 / NBRC 103806 / TLS) (Chlorobium tepidum): ndk (Q8KAZ6)
- Chlorobium chlorochromatii (strain CaD3): ndk (Q3AU43)
- Chlorobium limicola (strain DSM 245 / NBRC 103803 / 6330): ndk (B3EGU1)
- Chlorobium luteolum (strain DSM 273 / BCRC 81028 / 2530) (Pelodictyon luteolum): ndk (Q3B6B4)
- Chlorobium phaeobacteroides (strain BS1): ndk (B3ENQ2)
- Chlorobium phaeobacteroides (strain DSM 266 / SMG 266 / 2430): ndk (A1BIX9)
- Chloroflexus aggregans (strain MD-66 / DSM 9485): ndk (B8G5H0)
- Chloroflexus aurantiacus (strain ATCC 29364 / DSM 637 / Y-400-fl): ndk (B9LKC5)
- Chloroflexus aurantiacus (strain ATCC 29366 / DSM 635 / J-10-fl): ndk (A9WFJ8)
- Chloroherpeton thalassium (strain ATCC 35110 / GB-78): ndk (B3QRV1)
- Christiangramia forsetii (strain DSM 17595 / CGMCC 1.15422 / KT0803) (Gramella forsetii): ndk (A0LZH1)
- Chromobacterium violaceum (strain ATCC 12472 / DSM 30191 / JCM 1249 / CCUG 213 / NBRC 12614 / NCIMB 9131 / NCTC 9757 / MK): ndk (Q7NS84)
- Chromohalobacter israelensis (strain ATCC BAA-138 / DSM 3043 / CIP 106854 / NCIMB 13768 / 1H11) (Chromohalobacter salexigens): ndk (Q1QTL2)
- Citrifermentans bemidjiense (strain ATCC BAA-1014 / DSM 16622 / JCM 12645 / Bem) (Geobacter bemidjiensis): ndk (B5E9D0)
- Citrobacter koseri (strain ATCC BAA-895 / CDC 4225-83 / SGSC4696): ndk (A8AD67)
- Clostridium perfringens (strain 13 / Type A): ndk (Q8XIZ1)
- Clostridium perfringens (strain ATCC 13124 / DSM 756 / JCM 1290 / NCIMB 6125 / NCTC 8237 / Type A): ndk (Q0TNY9)
- Clostridium perfringens (strain SM101 / Type A): ndk (Q0SRK8)
- Columba livia (Rock dove): NME4 (P87355), Q90380
- Colwellia psychrerythraea (strain 34H / ATCC BAA-681) (Vibrio psychroerythus): ndk (Q47WB6)
- Corynebacterium diphtheriae (strain ATCC 700971 / NCTC 13129 / Biotype gravis): ndk (Q6NFV3)
- Corynebacterium efficiens (strain DSM 44549 / YS-314 / AJ 12310 / JCM 11189 / NBRC 100395): ndk (Q8FN70)
- Corynebacterium glutamicum (strain ATCC 13032 / DSM 20300 / JCM 1318 / BCRC 11384 / CCUG 27702 / LMG 3730 / NBRC 12168 / NCIMB 10025 / NRRL B-2784 / 534): ndk (Q8NN43)
- Corynebacterium glutamicum (strain R): ndk (A4QG90)
- Corynebacterium jeikeium (strain K411): ndk (Q4JWU4)
- Corynebacterium urealyticum (strain ATCC 43042 / DSM 7109): ndk (B1VGM4)
- Coxiella burnetii (strain CbuG_Q212) (Coxiella burnetii (strain Q212)): ndk (B6IZM3)
- Coxiella burnetii (strain CbuK_Q154) (Coxiella burnetii (strain Q154)): ndk (B6J7R3)
- Coxiella burnetii (strain Dugway 5J108-111): ndk (A9KFV6)
- Coxiella burnetii (strain RSA 331 / Henzerling II): ndk (A9NDW8)
- Coxiella burnetii (strain RSA 493 / Nine Mile phase I): ndk (Q83C71)
- Crocosphaera subtropica (strain ATCC 51142 / BH68) (Cyanothece sp. (strain ATCC 51142)): ndk (B1WQB7)
- Cronobacter sakazakii (strain ATCC BAA-894) (Enterobacter sakazakii): ndk (A7MGV2)
- Cupriavidus metallidurans (strain ATCC 43123 / DSM 2839 / NBRC 102507 / CH34) (Ralstonia metallidurans): ndk (Q1LLI7)
- Cupriavidus necator (strain ATCC 17699 / DSM 428 / KCTC 22496 / NCIMB 10442 / H16 / Stanier 337) (Ralstonia eutropha): ndk (Q0K958)
- Cupriavidus pinatubonensis (strain JMP 134 / LMG 1197) (Cupriavidus necator (strain JMP 134)): ndk (Q46ZH9)
- Cupriavidus taiwanensis (strain DSM 17343 / BCRC 17206 / CCUG 44338 / CIP 107171 / LMG 19424 / R1) (Ralstonia taiwanensis (strain LMG 19424)): ndk (B3R1K6)
- Cutibacterium acnes (strain DSM 16379 / KPA171202) (Propionibacterium acnes): ndk (Q6A9I7)
- Cyanothece sp. (strain PCC 7425 / ATCC 29141): ndk (B8HUM7)
- Cyprinus carpio (Common carp): ak1 (P12115)
- Danio rerio (Zebrafish) (Brachydanio rerio): ak8 (Q502L7), cmpk (Q7ZWE9), nme6 (Q6DI51), nme3 (Q9PTF3)
- Dechloromonas aromatica (strain RCB): ndk (Q47BR2)
- Dehalococcoides mccartyi (strain ATCC BAA-2100 / JCM 16839 / KCTC 5957 / BAV1): ndk (A5FS65)
- Dehalococcoides mccartyi (strain ATCC BAA-2266 / KCTC 15142 / 195) (Dehalococcoides ethenogenes (strain 195)): ndk (Q3Z9G0)
- Dehalococcoides mccartyi (strain CBDB1): ndk (Q3ZZF6)
- Deinococcus deserti (strain DSM 17065 / CIP 109153 / LMG 22923 / VCD115): ndk (C1D1C3)
- Deinococcus geothermalis (strain DSM 11300 / CIP 105573 / AG-3a): ndk (Q1IXQ0)
- Deinococcus radiodurans (strain ATCC 13939 / DSM 20539 / JCM 16871 / CCUG 27074 / LMG 4051 / NBRC 15346 / NCIMB 9279 / VKM B-1422 / R1): ndk (Q9RRJ1)
- Delftia acidovorans (strain DSM 14801 / SPH-1): ndk (A9BMV7)
- Desulfatibacillum aliphaticivorans: ndk (B8FH11)
- Desulfitobacterium hafniense (strain DSM 10664 / DCB-2): ndk (B8FZD1)
- Desulfitobacterium hafniense (strain Y51): ndk (Q251Q1)
- Desulforamulus reducens (strain ATCC BAA-1160 / DSM 100696 / MI-1) (Desulfotomaculum reducens): ndk (A4J0S4)
- Desulforapulum autotrophicum (strain ATCC 43914 / DSM 3382 / VKM B-1955 / HRM2) (Desulfobacterium autotrophicum): ndk (C0QBA3)
- Desulforudis audaxviator (strain MP104C): ndk (B1I1P4)
- Desulfosudis oleivorans (strain DSM 6200 / JCM 39069 / Hxd3) (Desulfococcus oleovorans): ndk (A8ZWU7)
- Desulfotalea psychrophila (strain LSv54 / DSM 12343): ndk (Q6ALU8)
- Desulfovibrio desulfuricans (strain ATCC 27774 / DSM 6949 / MB): ndk (B8IZ74)
- Dictyostelium discoideum (Social amoeba): ndkC-1 (P22887), ndkM (P34093), DDB_G0292928 (Q54CG9)
- Dinoroseobacter shibae (strain DSM 16493 / NCIMB 14021 / DFL 12): ndk (A8LIX8)
- Drosophila melanogaster (Fruit fly): awd (P08879)
- Drosophila yakuba (Fruit fly): awd (Q6XI71)
- Ectopseudomonas mendocina (strain ymp) (Pseudomonas mendocina): ndk (A4XY36)
- Edwardsiella ictaluri (strain 93-146): ndk (C5BET5)
- Ehrlichia canis (strain Jake): ndk (Q3YQT1)
- Ehrlichia chaffeensis (strain ATCC CRL-10679 / Arkansas): ndk (Q2GF82)
- Ehrlichia ruminantium (strain Gardel): ndk (Q5FGN1)
- Ehrlichia ruminantium (strain Welgevonden): ndk (Q5HA25)
- Ehrlichia sennetsu (strain ATCC VR-367 / Miyayama) (Neorickettsia sennetsu): ndk (Q2GDK4)
- Encephalitozoon cuniculi (strain GB-M1) (Microsporidian parasite): NDK1 (Q8SRM7)
- Enterobacter sp. (strain 638): ndk (A4WD96)
- Eremothecium gossypii (strain ATCC 10895 / CBS 109.51 / FGSC 9923 / NRRL Y-1056) (Yeast) (Ashbya gossypii): NDK1 (Q75DD1)
- Erwinia tasmaniensis (strain DSM 17950 / CFBP 7177 / CIP 109463 / NCPPB 4357 / Et1/99): ndk (B2VE97)
- Erythrobacter litoralis (strain HTCC2594): ndk (Q2N8X7)
- Escherichia coli (strain 55989 / EAEC): ndk (B7LDB0)
- Escherichia coli (strain ATCC 8739 / DSM 1576 / NBRC 3972 / NCIMB 8545 / WDCM 00012 / Crooks): ndk (B1IWE3)
- Escherichia coli (strain K12 / DH10B): ndk (B1XAZ3)
- Escherichia coli (strain K12 / MC4100 / BW2952): ndk (C4ZX93)
- Escherichia coli (strain K12): ndk (P0A763)
- Escherichia coli (strain SE11): ndk (B6I590)
- Escherichia coli (strain SMS-3-5 / SECEC): ndk (B1LNH3)
- Escherichia coli (strain UTI89 / UPEC): ndk (Q1R8L4)
- Escherichia coli O127:H6 (strain E2348/69 / EPEC): ndk (B7UGW4)
- Escherichia coli O139:H28 (strain E24377A / ETEC): ndk (A7ZPW1)
- Escherichia coli O157:H7: ndk (P0A764)
- Escherichia coli O157:H7 (strain EC4115 / EHEC): ndk (B5Z0Y7)
- Escherichia coli O17:K52:H18 (strain UMN026 / ExPEC): ndk (B7N6A6)
- Escherichia coli O1:K1 / APEC: ndk (A1AE56)
- Escherichia coli O45:K1 (strain S88 / ExPEC): ndk (B7MI03)
- Escherichia coli O6:H1 (strain CFT073 / ATCC 700928 / UPEC): ndk (Q8FF53)
- Escherichia coli O6:K15:H31 (strain 536 / UPEC): ndk (Q0TEW7)
- Escherichia coli O7:K1 (strain IAI39 / ExPEC): ndk (B7NRG8)
- Escherichia coli O8 (strain IAI1): ndk (B7M7M2)
- Escherichia coli O81 (strain ED1a): ndk (B7MYF2)
- Escherichia coli O9:H4 (strain HS): ndk (A8A324)
- Escherichia fergusonii (strain ATCC 35469 / DSM 13698 / CCUG 18766 / IAM 14443 / JCM 21226 / LMG 7866 / NBRC 102419 / NCTC 12128 / CDC 0568-73): ndk (B7LKC0)
- Exiguobacterium artemiae (strain DSM 17290 / CCUG 55495 / CIP 109462 / JCM 13490 / 255-15) (Exiguobacterium sibiricum): ndk (B1YI22)
- Exiguobacterium sp. (strain ATCC BAA-1283 / AT1b): ndk (C4L6N1)
- Fervidobacterium nodosum (strain ATCC 35602 / DSM 5306 / Rt17-B1): ndk (A7HJ26)
- Flaveria bidentis (Coastal plain yellowtops) (Ethulia bidentis): P47919, P47920
- Flavobacterium johnsoniae (strain ATCC 17061 / DSM 2064 / JCM 8514 / BCRC 14874 / CCUG 350202 / NBRC 14942 / NCIMB 11054 / UW101) (Cytophaga johnsonae): ndk (A5F9Z6)
- Flavobacterium psychrophilum (strain ATCC 49511 / DSM 21280 / CIP 103535 / JIP02/86): ndk (A6GZG2)
- Francisella philomiragia subsp. philomiragia (strain ATCC 25017 / CCUG 19701 / FSC 153 / O#319-036): ndk (B0U0L6)
- Francisella tularensis subsp. holarctica (strain FTNF002-00 / FTA): ndk (A7ND07)
- Francisella tularensis subsp. holarctica (strain LVS): ndk (Q2A2S1)
- Francisella tularensis subsp. holarctica (strain OSU18): ndk (Q0BLA4)
- Francisella tularensis subsp. mediasiatica (strain FSC147): ndk (B2SFK0)
- Francisella tularensis subsp. novicida (strain ATCC 15482 / CCUG 33449 / U112): ndk (A0Q4L4)
- Francisella tularensis subsp. tularensis (strain FSC 198): ndk (Q14J74)
- Francisella tularensis subsp. tularensis (strain SCHU S4 / Schu 4): ndk (Q5NHS2)
- Francisella tularensis subsp. tularensis (strain WY96-3418): ndk (A4IZP2)
- Frankia alni (strain DSM 45986 / CECT 9034 / ACN14a): ndk (Q0RPG8)
- Frankia casuarinae (strain DSM 45818 / CECT 9043 / HFP020203 / CcI3): ndk (Q2JDQ4)
- Gallus gallus (Chicken): AK1 (P05081), CMPK (Q5ZKE7), O57535
- Geobacillus kaustophilus (strain HTA426): ndk (Q5KXU2)
- Geobacter metallireducens (strain ATCC 53774 / DSM 7210 / GS-15): ndk (Q39S70)
- Geobacter sp. (strain M21): ndk (C6E0H6)
- Geobacter sulfurreducens (strain ATCC 51573 / DSM 12127 / PCA): ndk (Q74E54)
- Geotalea daltonii (strain DSM 22248 / JCM 15807 / FRC-32) (Geobacter daltonii): ndk (B9M699)
- Geotalea uraniireducens (strain Rf4) (Geobacter uraniireducens): ndk (A5GEC1)
- Ginglymostoma cirratum (Nurse shark) (Squalus cirratus): P27950
- Glaesserella parasuis serovar 5 (strain SH0165) (Haemophilus parasuis): ndk (B8F3E4)
- Gloeobacter violaceus (strain ATCC 29082 / PCC 7421): ndk (Q7NMQ5)
- Gluconacetobacter diazotrophicus (strain ATCC 49037 / DSM 5601 / CCUG 37298 / CIP 103539 / LMG 7603 / PAl5): ndk (A9HJV3)
- Gluconobacter oxydans (strain 621H) (Gluconobacter suboxydans): ndk (Q5FPN1)
- Glycine max (Soybean) (Glycine hispida): Q39839
- Granulibacter bethesdensis (strain ATCC BAA-1260 / CGDNIH1): ndk (Q0BQG5)
- Haemophilus ducreyi (strain 35000HP / ATCC 700724): ndk (Q7VMD0)
- Haemophilus influenzae (strain 86-028NP): ndk (Q4QM32)
- Haemophilus influenzae (strain ATCC 51907 / DSM 11121 / KW20 / Rd): ndk (P43802)
- Haemophilus influenzae (strain PittEE): ndk (A5UDJ8)
- Haemophilus influenzae (strain PittGG): ndk (A5UI22)
- Hahella chejuensis (strain KCTC 2396): ndk (Q2SDW0)
- Halalkalibacterium halodurans (strain ATCC BAA-125 / DSM 18197 / FERM 7344 / JCM 9153 / C-125) (Bacillus halodurans): ndk (Q9KCB9)
- Haloarcula marismortui (strain ATCC 43049 / DSM 3752 / JCM 8966 / VKM B-1809) (Halobacterium marismortui): ndk (Q5V5M1)
- Halobacterium salinarum (strain ATCC 29341 / DSM 671 / R1): ndk (B0R502)
- Halobacterium salinarum (strain ATCC 700922 / JCM 11081 / NRC-1) (Halobacterium halobium): ndk (P61136)
- Haloquadratum walsbyi (strain DSM 16790 / HBSQ001): ndk (Q18GB1)
- Halorhodospira halophila (strain DSM 244 / SL1) (Ectothiorhodospira halophila (strain DSM 244 / SL1)): ndk (A1WXZ4)
- Halorubrum lacusprofundi (strain ATCC 49239 / DSM 5036 / JCM 8891 / ACAM 34): ndk (B9LPY5)
- Hamiltonella defensa subsp. Acyrthosiphon pisum (strain 5AT): ndk (C4K4I4)
- Helianthus annuus (Common sunflower): Q96559
- Helicobacter acinonychis (strain Sheeba): ndk (Q17YQ6)
- Helicobacter hepaticus (strain ATCC 51449 / 3B1): ndk (Q7VIC9)
- Helicobacter pylori (strain ATCC 700392 / 26695) (Campylobacter pylori): ndk (P56075)
- Helicobacter pylori (strain DSM 105292 / G27): ndk (B5Z9W9)
- Helicobacter pylori (strain HPAG1): ndk (Q1CUW3)
- Helicobacter pylori (strain J99 / ATCC 700824) (Campylobacter pylori J99): ndk (Q9ZMN4)
- Helicobacter pylori (strain P12): ndk (B6JKD1)
- Helicobacter pylori (strain Shi470): ndk (B2US28)
- Heliobacterium modesticaldum (strain ATCC 51547 / Ice1): ndk (B0TBN6)
- Herminiimonas arsenicoxydans: ndk (A4G4J8)
- Herpetosiphon aurantiacus (strain ATCC 23779 / DSM 785 / 114-95): ndk (A9AXD6)
- Histophilus somni (strain 129Pt) (Haemophilus somnus): ndk (Q0I2G6)
- Histophilus somni (strain 2336) (Haemophilus somnus): ndk (B0USF1)
- Homo sapiens (Human): CMPK2 (Q5EBM0), AK1 (P00568), AK4 (P27144), AK5 (Q9Y6K8), AK7 (Q96M32), AK8 (Q96MA6), AK9 (Q5TCS8), CMPK1 (P30085), NME6 (O75414), NME1 (P15531), NME2 (P22392), NME3 (Q13232), NME4 (O00746)
- Hydrogenovibrio crunogenus (strain DSM 25203 / XCL-2) (Thiomicrospira crunogena): ndk (Q31I08)
- Hyperthermus butylicus (strain DSM 5456 / JCM 9403 / PLM1-5): ndk (A2BK98)
- Hyphomonas neptunium (strain ATCC 15444): ndk (Q0BZX9)
- Idiomarina loihiensis (strain ATCC BAA-735 / DSM 15497 / L2-TR): ndk (Q5QYB9)
- Ignicoccus hospitalis (strain KIN4/I / DSM 18386 / JCM 14125): ndk (A8AAF5)
- Jannaschia sp. (strain CCS1): ndk (Q28RC3)
- Janthinobacterium sp. (strain Marseille) (Minibacterium massiliensis): ndk (A6SZX4)
- Klebsiella pneumoniae subsp. pneumoniae (strain ATCC 700721 / MGH 78578): ndk (A6TCD7)
- Klebsiella variicola (strain 342) (Klebsiella pneumoniae): ndk (B5XNL1)
- Koribacter versatilis (strain Ellin345): ndk (Q1IJS7)
- Kosmotoga olearia (strain ATCC BAA-1733 / DSM 21960 / TBF 19.5.1): ndk (C5CGM3)
- Laribacter hongkongensis (strain HLHK9): ndk (C1DD40)
- Lawsonia intracellularis (strain PHE/MN1-00): ndk (Q1MPA2)
- Legionella pneumophila (strain Corby): ndk (A5IC43)
- Legionella pneumophila (strain Lens): ndk (Q5WWH5)
- Legionella pneumophila (strain Paris): ndk (Q5X515)
- Legionella pneumophila subsp. pneumophila (strain Philadelphia 1 / ATCC 33152 / DSM 7513): ndk (Q5ZV92)
- Leptospira biflexa serovar Patoc (strain Patoc 1 / ATCC 23582 / Paris): ndk (B0SJT4)
- Leptospira biflexa serovar Patoc (strain Patoc 1 / Ames): ndk (B0S9J3)
- Leptospira borgpetersenii serovar Hardjo-bovis (strain JB197): ndk (Q04P86)
- Leptospira borgpetersenii serovar Hardjo-bovis (strain L550): ndk (Q056E8)
- Leptospira interrogans serogroup Icterohaemorrhagiae serovar Lai (strain 56601): ndk (Q8EYP5)
- Leptospira interrogans serogroup Icterohaemorrhagiae serovar copenhageni (strain Fiocruz L1-130): ndk (Q72M65)
- Leptothrix cholodnii (strain ATCC 51168 / LMG 8142 / SP-6) (Leptothrix discophora (strain SP-6)): ndk (B1XXL7)
- Listeria innocua serovar 6a (strain ATCC BAA-680 / CLIP 11262): ndk (Q92A79)
- Listeria monocytogenes serotype 4a (strain HCC23): ndk (B8DBZ7)
- Listeria monocytogenes serotype 4b (strain CLIP80459): ndk (C1KWM9)
- Listeria monocytogenes serotype 4b (strain F2365): ndk (Q71Y86)
- Listeria monocytogenes serovar 1/2a (strain ATCC BAA-679 / EGD-e): ndk (Q8Y5X4)
- Listeria welshimeri serovar 6b (strain ATCC 35897 / DSM 20650 / CCUG 15529 / CIP 8149 / NCTC 11857 / SLCC 5334 / V8): ndk (A0AK41)
- Macaca fascicularis (Crab-eating macaque) (Cynomolgus monkey): AK7 (Q95JP6), AK8 (Q4R3W4)
- Macrococcoides caseolyticum (strain JCSC5402) (Macrococcus caseolyticus): ndk (B9E6K9)
- Macruronus magellanicus (Patagonian grenadier) (Macruronus novaezelandiae magellanicus): nme2 (P85292)
- Macruronus novaezelandiae (Blue grenadier) (Macruronus novaezelandiae novaezelandiae): nme2 (P85291)
- Mannheimia succiniciproducens (strain KCTC 0769BP / MBEL55E): ndk (Q65UT5)
- Maricaulis maris (strain MCS10) (Caulobacter maris): ndk (Q0AQB0)
- Marinobacter nauticus (strain ATCC 700491 / DSM 11845 / VT8) (Marinobacter aquaeolei): ndk (A1TZP6)
- Marinomonas sp. (strain MWYL1): ndk (A6VV02)
- Merluccius australis australis (Austral hake): nme2 (P85288)
- Merluccius bilinearis (Silver hake): nme2 (P85290)
- Merluccius capensis (Shallow-water Cape hake) (Gadus merluccius): nme2 (P85281)
- Merluccius gayi (South Pacific hake) (Merluccius gayi peruanus): nme2 (P85286)
- Merluccius hubbsi (Argentine hake) (Merluccius gayi hubbsi): nme2 (P85285)
- Merluccius merluccius (European hake): nme2 (P85280)
- Merluccius paradoxus (Deep-water Cape hake) (Merluccius capensis paradoxus): nme2 (P85284)
- Merluccius polli (Benguela hake) (Merluccius cadenati): nme2 (P85283)
- Merluccius polylepis (Southern hake) (Merluccius australis polylepis): nme2 (P85287)
- Merluccius productus (North Pacific hake) (Merlangus productus): nme2 (P85289)
- Merluccius senegalensis (Senegalese hake) (Merluccius merluccius senegalensis): nme2 (P85282)
- Mesembryanthemum crystallinum (Common ice plant) (Cryophytum crystallinum): NDKP1 (O81372)
- Mesocricetus auratus (Golden hamster): Ak1 (P86195)
- Mesorhizobium japonicum (strain LMG 29417 / CECT 9101 / MAFF 303099) (Mesorhizobium loti (strain MAFF 303099)): ndk (Q984N8)
- Metallosphaera sedula (strain ATCC 51363 / DSM 5348 / JCM 9185 / NBRC 15509 / TH2): ndk (A4YCQ4)
- Methanobrevibacter smithii (strain ATCC 35061 / DSM 861 / OCM 144 / PS): ndk (A5UJN0)
